CORO1A-AS1 (Homo sapiens): relations recorded in Comparative Toxicogenomics Database
Pathway Commons computed the links between genes from records about chemicals. Many just mean that two genes share a chemical or a treatment in the cited papers.

CORO1A-AS1 controls expression of CORO1A [PMID 33656867].
CORO1A-AS1 is affected by hydroxyl [PMID 33656867]; ozone [PMID 33656867].